FruR regulon
Bacillus subtilis subsp. subtilis str. 168, RegPrecise 3

Biological process: Fructose utilization
Effector: Fructose-6-phosphate
Regulator family: DeoR
Regulator locus tag: BSU14380
Regulog: FruR - Bacillales
Regulator type: Transcription factor
Size: 3 genes in 1 operons
Method: comparative genomics reconstruction; positions are relative to the first gene's start codon

Regulated operons:
Operon fruR-fruK-fruA
  Sites: TGAAAGATTT-(0)-TGATAGTTAT at -116 (score 8.3); TGAATGAATT-(0)-TGAATGATTT at -96 (score 8.8)
  fruR (BSU14380): Transcriptional regulator of fructose utilization, DeoR family
  fruK (BSU14390): 1-phosphofructokinase (EC 2.7.1.56)
  fruA (BSU14400): PTS system, fructose-specific IIA component (EC 2.7.1.69) / PTS system, fructose-specific IIB component (EC 2.7.1.69) / PTS system, fructose-specific IIC component (EC 2.7.1.69)
